A Multidisciplinary Approach Providing New Insight into Fruit Flesh Browning Physiology in Apple (Malus x domestica Borkh.)
A Multidisciplinary Approach Providing New Insight into Fruit Flesh Browning Physiology in Apple (Malus x domestica Borkh.). Mario Di Guardo, et al. PLoS One. 2013;8(10):e78004. PMC3799748, F1

. Diagram of the biosynthetic pathway for polyphenol compounds, highlighting the cascade of compounds produced from phenylalanine and the action of the PPO enzyme.
